Ferrous bisglycinate Drug Metabolism (SMP0130527)

Organism: Homo sapiens
Category: Metabolite Pathway / Metabolic

Description
Ferrous bisglycinate is a drug that is not metabolized by the human body as determined by current research and biotransformer analysis. Ferrous bisglycinate passes through the liver and is then excreted from the body mainly through the kidney.

Proteins
Solute carrier organic anion transporter family member 1B1 (SLCO1B1, Q9Y6L6)

Compounds and other labels in the diagram
Liver

References
PMID 29126136, PMID 10358072, PMID 10601278, PMID 10644574